HMO1 binds CST complex
Organism: Saccharomyces cerevisiae S288C
Type: Gene Ontology causal activity model

Activities:
1. protein-containing complex binding, enabled by HMO1 [PMID 31006804]
   input: CST complex [PMID 31006804]

Gene products: HMO1